Pathway figure: Fas apoptotic pathway
Paper: Advances in the management and understanding of autoimmune lymphoproliferative syndrome (ALPS). David T. Teachey, et al. Br J Haematol. ;148(2):205-216. PMC2929682, F1

Caption: Fas apoptotic pathway. Patients with ALPS have defective Fas-mediated apoptosis. During downregulation of the immune response, activated B and T lymphocytes upregulate expression of Fas ligand, and activated T lymphocytes up-regulate expression of Fas. Fas ligand and Fas interact, activating the intracellular Fas-associated death domain (FADD) and triggering the caspase cascade with subsequent proteolysis, DNA degradation, and apoptosis. Apoptotic signalling mediated by Fas is part of the extrinsic pathway as it is activated through engangement of cell surface death receptors. The intrinsic apoptotic pathway is activated by cellular stressors, leading to alterations in mitochondrial membrane permeability and release of apoptosis-inducing substances. © Sue Seif, MA (used with permission).
